Relations of Homo sapiens FGFR1 in PhosphoSitePlus, through Pathway Commons

FGFR1 changes the state of PLCG1 [PMID 1374684, 1381348, 1656221, 2466336, 2833705, 7517665 and 234 more].
FGFR1 controls phosphorylation of ACAT1 [PMID 19702290, 27867011]; AMOTL2 [PMID 20562096, 21937427]; IDH1 [PMID 24275569, 24927040, 30862724]; ITGB4 [PMID 11438664, 23677256]; LDHA [PMID 16493040, 18180459, 19605366, 19690332, 20068231, 20090780 and 24 more]; PDHA1 [PMID 16497976, 17360941, 18083107, 18180459, 18220336, 19276368 and 22 more]; PDK1 [PMID 22195962, 26942675]; PDP1 [PMID 24486017, 24962578]; PLCG1 [PMID 8050374, 8657103, 9052794, 11839772, 12029091, 12601080 and 88 more]; STAT3 [PMID 8626374, 9153303, 9305919, 9724754, 10521505, 10542198 and 402 more]; ZMYM2 [PMID 19658100].
FGFR1 has its phosphorylation controlled by BMX [PMID 8622701, 12601080, 15316024, 16507368, 16946300, 18083107 and 22 more]; MAPK1 [PMID 18411303, 23405013, 24141780, 31146385]; MAPK14 [PMID 18411303, 23405013, 24141780, 31146385]; MAPK3 [PMID 18411303, 23405013, 24141780, 31146385]; PRKCE [PMID 23564461]; RPS6KA3 [PMID 24141780].
FGFR1 has its state changed by MAPK1 [PMID 12419216, 12974390, 18411303, 18452557, 19652666, 23405013 and 2 more]; MAPK3 [PMID 12419216, 12974390, 18411303, 18452557, 19652666, 23405013 and 2 more].